Ortholog: ubiquitin-conjugating enzyme E2 J1
KEGG ortholog K10578
Symbol: UBE2J1, NCUBE1, UBC6
EC: 2.3.2.23

Pathways
  Ubiquitin mediated proteolysis (map04120)
  Protein processing in endoplasmic reticulum (map04141)
  Parkinson disease (map05012)
  Pathways of neurodegeneration - multiple diseases (map05022)

Functional classification
  KEGG Orthology (KO) > Brite Hierarchies > Protein families: genetic information processing > Ubiquitin system
  Enzymes > 2. Transferases > 2.3  Acyltransferases > 2.3.2  Aminoacyltransferases > 2.3.2.23  E2 ubiquitin-conjugating enzyme
  Ubiquitin system > Ubiquitin-conjugating enzymes (E2) > Ubiquitin-conjugating enzymes

Genes in model organisms
  Homo sapiens (human): UBE2J1
  Mus musculus (house mouse): Ube2j1
  Caenorhabditis elegans (nematode): ubc-6
  Arabidopsis thaliana (thale cress): UBC32
  Rattus norvegicus (rat): Ube2j1
  Danio rerio (zebrafish): ube2j1
  Oryza sativa japonica (Japanese rice): 4332614

Cross-references
  GO: 0061631

References
  Lenk U et al. A role for mammalian Ubc6 homologues in ER-associated protein degradation. J Cell Sci 115:3007-14 (2002)
  Sato T et al. STT3B-dependent posttranslational N-glycosylation as a surveillance system for secretory protein. Mol Cell 47:99-110 (2012) doi:10.1016/j.molcel.2012.04.015
